yybP-ykoY regulon
Erwinia carotovora subsp. atroseptica SCRI1043, RegPrecise 3

Regulator family: RF00080
Regulog: yybP-ykoY - Enterobacteriales
Regulator type: RNA regulatory element
Size: 2 genes in 2 operons
Method: comparative genomics reconstruction; positions are relative to the first gene's start codon

Regulated operons:
Operon ykoY
  Element: TCTGTCAGGCAAAGG... at -229 (score 59.8)
  ykoY (ECA0652): Membrane protein TerC, possibly involved in tellurium resistance
Operon COG1971
  Element: GCGCCGTCATTGGGG... at -231 (score 44.2)
  COG1971 (ECA2389): Putative membrane protein, COG1971
